APOBEC3A (apolipoprotein B mRNA editing enzyme, catalytic polypeptide-like 3A)
Signalling relations curated in SPIKE. Organism: Homo sapiens.

- Interacts with: NCKIPSD [PMID 16253999]; TRAF6 (IP) [PMID 17353931]